# Csf2rb
Organism: Mus musculus
Protein name: Cytokine receptor common subunit beta

Ligands in cell-cell communication lists:
Csf2 (Granulocyte-macrophage colony-stimulating factor): listed by Cain 2020, CellTalkDB, ConnectomeDB2025, Ding 2016, NicheNet v1, OmniPath ligrecextra, Yuzwa 2016; inferred from the human pair; stimulation; PMID 2828352, 10572088, 7957082, 8278375, 18692472, 27396825, 1702217, 2645577, 10753826
Il5 (Interleukin-5): listed by Cain 2020, CellTalkDB, ConnectomeDB2025, Ding 2016, NicheNet v1, OmniPath ligrecextra, Yuzwa 2016; inferred from the human pair; stimulation; PMID 8496674, 11748263, 1495999, 1833065, 7957082
Il3 (Interleukin-3): listed by Cain 2020, Ding 2016, Yuzwa 2016
Csf3 (Granulocyte colony-stimulating factor): listed by OmniPath ligrecextra; stimulation
Icam1 (Intercellular adhesion molecule 1): listed by NicheNet v1; predicted
Itgb1 (Integrin beta-1): listed by NicheNet v1; predicted
Pik3cb (Phosphatidylinositol 4,5-bisphosphate 3-kinase catalytic subunit beta isoform): listed by NicheNet v1; predicted